BP-SMAD complex

Organism: Homo sapiens

Subunits
Transcription regulator protein BACH1 (BACH1, UniProt O14867). Transcriptional regulator that acts as repressor or activator. Binds, in vitro, to NF-E2 binding sites. Play important roles in coordinating transcription activation and repression by MAFK.
TFIIH basal transcription factor complex helicase XPB subunit (ERCC3, UniProt P19447), EC 3.6.4.12. ATP-dependent 3'-5' DNA helicase, component of the core-TFIIH basal transcription factor, involved in nucleotide excision repair (NER) of DNA and, when complexed to CAK, in RNA transcription by RNA polymerase II. Acts by opening DNA either around the RNA transcription start site or the DNA damage.
Gap junction beta-6 protein (GJB6, UniProt O95452). One gap junction consists of a cluster of closely packed pairs of transmembrane channels, the connexons, through which materials of low MW diffuse from one cell to a neighboring cell.
Krueppel-like factor 10 (KLF10, UniProt Q13118). Transcriptional repressor which binds to the consensus sequence 5'-GGTGTG-3'. Plays a role in the regulation of the circadian clock; binds to the GC box sequence in the promoter of the core clock component ARTNL/BMAL1 and represses its transcriptional activity. Regulates the circadian expression of genes involved in lipogenesis, gluconeogenesis, and glycolysis in the liver. Represses the expression of PCK2, a rate-limiting step enzyme of gluconeogenesis (By similarity). May play a role in the cell cycle regulation.
Max-interacting protein 1 (MXI1, UniProt P50539). Transcriptional repressor. MXI1 binds with MAX to form a sequence-specific DNA-binding protein complex which recognizes the core sequence 5'-CAC[GA]TG-3'. MXI1 thus antagonizes MYC transcriptional activity by competing for MAX.
26S protease regulatory subunit 6A (PSMC3, UniProt P17980). The 26S protease is involved in the ATP-dependent degradation of ubiquitinated proteins. The regulatory (or ATPase) complex confers ATP dependency and substrate specificity to the 26S complex (By similarity). In case of HIV-1 infection, suppresses Tat-mediated transactivation.
Mothers against decapentaplegic homolog 9 (SMAD9, UniProt O15198). Transcriptional modulator activated by BMP (bone morphogenetic proteins) type 1 receptor kinase. SMAD9 is a receptor-regulated SMAD (R-SMAD).
Transforming growth factor-beta-induced protein ig-h3 (TGFBI, UniProt Q15582). Binds to type I, II, and IV collagens. This adhesion protein may play an important role in cell-collagen interactions. In cartilage, may be involved in endochondral bone formation